A KEGG ortholog group

[Functional classification]
- KEGG Orthology (KO) > Brite Hierarchies > Protein families: genetic information processing > Membrane trafficking
- Membrane trafficking > Endosome - Golgi transport > Tethering complex > TRAPP complex II

This ortholog is TRAPP-associated protein TCA17.
KEGG ortholog K20312
Symbol: TCA17

[Genes in model organisms]
- Saccharomyces cerevisiae (budding yeast): TCA17

[References]
- Montpetit B and Conibear E. Identification of the novel TRAPP associated protein Tca17. Traffic 10:713-23 (2009) PMID:19220810
